Pathway figure: The serine synthesis pathway (SSP) diverges from glycolysis utilising the intermediate 3P-glycerate, which is converted by PHGDH, PSAT-1, and PSPH into serine and then glycine
Paper: Exploiting tumour addiction with a serine and glycine-free diet. Ivano Amelio, et al. Cell Death Differ. 2017 Aug;24(8):1311-1313. PMC5520463, F1
Automatic matches of the figure's words to Homo sapiens gene names (unchecked): KRAS, PHGDH, PSAT1, PSPH

Caption: The serine synthesis pathway (SSP) diverges from glycolysis utilising the intermediate 3P-glycerate, which is converted by PHGDH, PSAT-1, and PSPH into serine and then glycine. Removal of exogenous serine and glycine causes activation of SSP, however Vousden’s study demonstrates that tumours, such as Eμ-Myc- and ApcMin/+-driven lymphomas and intestinal lesions can be susceptible to serine and glycine (SG) deprivation. Concurrent SG dietary restriction and biguanide administration might improve anti-tumour effects when associated with a reduction in antioxidant defence. On contrary, Kras-driven pancreatic tumours appear resistant to SG-free diet as observed from the ability of Kras to promote expression of PHGDH, PSAT-1, and PSPH and thus boost activity of SSP. This figure is re-adapted from Amelio and Melino
